MNXR164574: 1-carboxybiuret hydrolase

Reaction: NH4(+) (MNXM729302) + 1-carboxynitrourea (MNXM819199) = 1-nitrobiuret (MNXM819198) + H2O (WATER)
Mass and charge balanced.
Compounds:
- NH4(+) (MNXM729302; chebi:28938), H4N, charge 1, SMILES [H][N+]([H])([H])[H]
- 1-carboxynitrourea (MNXM819199; metacycM:CPD-21691), C2H2N3O5, charge -1, SMILES O=C([O-])NC(=O)N[N+](=O)[O-]
- 1-nitrobiuret (MNXM819198; metacycM:CPD-21690), C2H4N4O4, charge 0, SMILES NC(=O)NC(=O)N[N+](=O)[O-]
- H2O (WATER; mnx:WATER), H2O, charge 0, SMILES [H]O[H]
EC numbers: 3.5.1.131 (1-carboxybiuret hydrolase)

The same reaction in each source database:
- MetaCyc RXN-20068: 1-nitrobiuret + H2O => 1-carboxynitrourea + ammonium
